Irani2015 - Genome-scale metabolic model of P.pastoris N-glycosylation (BioModels BIOMD0000001096): Porphyrin and chlorophyll metabolism
Organism: Komagataella pastoris
16 reactions and 17 genes.

1. Protoporphyrinogen-IX:oxygen oxidoreductase
   3 Oxygen_O2 + 2 Protoporphyrinogen IX_C34H40N4O4 → 6 H2O_H2O + 2 Protoporphyrin_C34H34N4O4  (mitochondrion)
   Genes: PAS_chr4_0055

2. protoheme ferro-lyase (protoporphyrin-forming)
   Protoporphyrin_C34H34N4O4 + Fe2+_Fe → 2 H+_H + Heme_C34H32FeN4O4  (mitochondrion)
   Genes: PAS_chr3_0264

3. Transferase
   Heme_C34H32FeN4O4 → Heme O_C49H58FeN4O5  (mitochondrion)
   Genes: PAS_chr1-3_0194

4. Transferase
   Heme O_C49H58FeN4O5 → Heme A_C49H56FeN4O6  (mitochondrion)
   Genes: PAS_chr4_0449

5. Cytochrome c apocytochrome-c-lyase
   Heme_C34H32FeN4O4 → Ferricytochrome c_C42H44FeN8O8S2R4  (mitochondrion)
   Genes: PAS_chr2-2_0293 and PAS_chr2-2_0290

6. Uroporphyrinogen I carboxy-lyase
   Uroporphyrinogen I_C40H44N4O16 → 4 CO2_CO2 + Coproporphyrinogen I_C36H44N4O8  (cytosol)
   Genes: PAS_chr3_0954

7. 5-aminolevulinate hydro-lyase (adding 5-aminolevulinate and
   2 5-Aminolevulinate_C5H9NO3 → 2 H2O_H2O + Porphobilinogen_C10H14N2O4  (cytosol)
   Genes: PAS_chr4_0418

8. porphobilinogen:(4-[2-carboxyethyl]-3-[carboxymethyl]pyrrol-2-
   H2O_H2O + 4 Porphobilinogen_C10H14N2O4 → 4 NH3_H3N + Hydroxymethylbilane_C40H46N4O17  (cytosol)
   Genes: PAS_chr1-4_0303

9. Hydroxymethylbilane hydro-lyase(cyclizing)
   Hydroxymethylbilane_C40H46N4O17 → H2O_H2O + Uroporphyrinogen III_C40H44N4O16  (cytosol)
   Genes: PAS_chr2-1_0533

10. S-Adenosyl-L-methionine:uroporphyrin-III C-methyltransferase
   2 S-Adenosyl-L-methionine_C15H22N6O5S + Uroporphyrinogen III_C40H44N4O16 → 2 S-Adenosyl-L-homocysteine_C14H20N6O5S + Precorrin 2_C42H48N4O16  (cytosol)
   Genes: PAS_chr1-3_0078

11. S-Adenosyl-L-methionine:uroporphyrin-III C-methyltransferase
   NAD+_C21H27N7O14P2 + Precorrin 2_C42H48N4O16 → NADH_C21H29N7O14P2 + H+_H + Sirohydrochlorin_C42H46N4O16  (cytosol)
   Genes: PAS_chr1-4_0222

12. S-Adenosyl-L-methionine:uroporphyrin-III C-methyltransferase
   Fe2+_Fe + Sirohydrochlorin_C42H46N4O16 → 2 H+_H + Siroheme_C42H46N4O16.Fe  (cytosol)
   Genes: PAS_chr1-4_0222

13. L-ascorbate:oxygen oxidoreductase
   4 H+_H + Oxygen_O2 + 4 Fe2+_Fe → 2 H2O_H2O + 4 Fe3+_Fe  (cytosol)
   Genes: (PAS_chr2-1_0787) or (Q9C1Z1_PICPA)

14. FMNH2:NADP+ oxidoreductase
   H+_H + NADPH_C21H30N7O17P3 + FMN_C17H21N4O9P → NADP+_C21H28N7O17P3 + Reduced FMN_C17H23N4O9P  (cytosol)
   Genes: (PAS_chr3_0377) or (PAS_chr1-4_0139)

15. Uroporphyrinogen-III carboxy-lyase
   Uroporphyrinogen III_C40H44N4O16 → 4 CO2_CO2 + Coproporphyrinogen III_C36H44N4O8  (cytosol)
   Genes: PAS_chr3_0954

16. Coproporphyrinogen:oxygen oxidoreductase(decarboxylating)
   Oxygen_O2 + Coproporphyrinogen III_C36H44N4O8 → 2 H2O_H2O + 2 CO2_CO2 + Protoporphyrinogen IX_C34H40N4O4  (cytosol)
   Genes: PAS_chr3_0943

Genes: PAS_chr2-1_0787, Q9C1Z1_PICPA, PAS_chr1-4_0222, PAS_chr3_0943, PAS_chr4_0055, PAS_chr3_0377, PAS_chr1-4_0139, PAS_chr1-3_0078, PAS_chr1-3_0194, PAS_chr4_0449, PAS_chr1-4_0303, PAS_chr3_0954, PAS_chr4_0418, PAS_chr2-1_0533, PAS_chr2-2_0293, PAS_chr2-2_0290, PAS_chr3_0264